Metformin Treatment or PRODH/POX-Knock out Similarly Induces Apoptosis by Reprograming of Amino Acid Metabolism, TCA, Urea Cycle and Pentose Phosphate Pathway in MCF-7 Breast Cancer Cells
Metformin Treatment or PRODH/POX-Knock out Similarly Induces Apoptosis by Reprograming of Amino Acid Metabolism, TCA, Urea Cycle and Pentose Phosphate Pathway in MCF-7 Breast Cancer Cells. Thi Yen Ly Huynh, et al. Biomolecules. 2021 Dec;11(12):1888. PMC8699520, F3

The functional significance of metformin (MET) and PRODH/POX knock-down on complex regulatory mechanisms driving PRODH/POX-dependent apoptosis/survival in wild-type MCF-7 cells (MCF-7WT) and PRODH/POX-knock out MCF-7 cells (MCF-7crPOX), cultured in the presence or absence of Gln. crPOX—CRISPER for POX, GLC—glucose, Gln-glutamine, Glu- glutamic acid, LA—lactate dehydrogenase, Pro—proline, POX—proline dehydrogenase/oxidase, PPP—pentose phosphate pathway, P5C—1-pyrroline-5-carboxylate, TCA—tricarboxylic acid cycle, UC—urea cycle.
